Regulon: CueR regulon
Organism: Cellvibrio japonicus Ueda107
Source: RegPrecise 3
Regulator type: Transcription factor
Regulation mode: activator (repressor)
Size: 6 genes in 4 operons
Method: comparative genomics reconstruction; positions are relative to the first gene's start codon
Biological process: Copper resistance
Effector: Copper ion, (Cu+)
Regulator family: MerR
Regulator locus tag: CJA_1837, CJA_2025
Regulog: CueR - Oceanospirillales/Alteromonadales

Regulated operons:
Operon copA-cueR
  Site: ACCTTACCATGATGGGAAGGT at -58 (score 6.1)
  copA (CJA_1836): Copper-translocating P-type ATPase (EC 3.6.3.4)
  cueR (CJA_1837): Copper-responsive transcriptional regulator, MerR family
Operon copZ
  Site: ACCTTGCCACCGAGGCAAGCC at -60 (score 4.9)
  copZ (CJA_1835): Copper chaperone
Operon copA-cueR
  Site: ACCTTACCATGATGTCAAGGA at -247 (score 5.3)
  copA (CJA_2024): Copper-translocating P-type ATPase (EC 3.6.3.4)
  cueR (CJA_2025): Copper-responsive transcriptional regulator, MerR family
Operon copZ
  Site: ACCTTACCATGATGTCAAGGA at -63 (score 5.3)
  copZ (CJA_2023): Copper chaperone
